1,4-dihydroxy-6-naphthoate biosynthesis II

Source: MetaCyc pathway diagram

Processes:
1. chorismate => H2O + 3-[(1-carboxyvinyl)oxy]benzoate
   catalysed by: Acel_0261; Cj1285c; MqnA
2. SAM + H2O + 3-[(1-carboxyvinyl)oxy]benzoate => hydrogencarbonate + H+ + 6-amino-6-deoxyfutalosine + met
   catalysed by: MqnE
3. H2O + 6-amino-6-deoxyfutalosine => adenine + dehypoxanthine futalosine
   catalysed by: aminodeoxyfutalosine nucleosidase; Pfs; MqnB
4. SAM + dehypoxanthine futalosine => 5'-deoxyadenosine + cyclic dehypoxanthine futalosine + met + H+
   catalysed by: MqnC
5. cyclic dehypoxanthine futalosine => 1,4-dihydroxy-6-naphthoate + an unknown compound
   catalysed by: MqnD

Identifier: PWY-7371
